Possible Homo sapiens genes, matched automatically to the figure's text: IMPACT

Caption: Pathway analysis of altered metabolites. (A) Summary of pathway analysis with MetaboAnalyst 3.0. Larger circles, higher and closer to the Y-axis, show a higher impact of the concerned pathway on the organism. (B) Scheme summarizing the proposed mechanisms underlying the response of bumblebee to low-carbohydrate food stress.
Paper: Metabolomics-based biomarker discovery for bee health monitoring: A proof of concept study concerning nutritional stress in Bombus terrestris. Luoluo Wang, et al. Sci Rep. 2019;9:11423. PMC6684606, F4
Pathway figure: Pathway analysis of altered metabolites
